urea degradation I
GO-CAM causal activity model. Organism: Saccharomyces cerevisiae S288C.
Gene products: DUR12

Steps, upstream to downstream:
1. urea carboxylase activity, enabled by DUR12 [GO_REF:0000123]
   water + urea + carbon dioxide + ATP => hydron + urea-1-carboxylate + phosphate + ADP + hydron [GO_REF:0000123]
   occurs in: cytosol [GO_REF:0000123]
   part of: urea catabolic process [GO_REF:0000123]
   provides input for step 2 (DUR12 allophanate hydrolase activity) [GO_REF:0000123]

2. allophanate hydrolase activity, enabled by DUR12 [GO_REF:0000123]
   water + hydron + urea-1-carboxylate + hydron + hydron => carbon dioxide + ammonium + ammonium + carbon dioxide [GO_REF:0000123]
   occurs in: cytosol [GO_REF:0000123]
   part of: urea catabolic process [GO_REF:0000123]